MNXR155115: CDPGH 2

Reaction: N-acetyl-beta-D-mannosaminyl-1,4-N-acetyl-D-glucosaminyldiphosphoundecaprenol + Cyclic 2,3-bisphospho-D-glycerate = Teichoic acid + CMP
Not balanced or not checked.

The same reaction in each source database:
- BiGG CDPGH_2 (CDPGH 2): CMP C9H12N3O8P + Teichoic acid = Cyclic 2,3-bisphospho-D-glycerate + N-acetyl-beta-D-mannosaminyl-1,4-N-acetyl-D-glucosaminyldiphosphoundecaprenol
